Brief Illustration of insulin signaling pathway in a) healthy brain and b) AD brain
Is Alzheimer’s disease a Type 3 Diabetes? A Critical Appraisal. Ramesk Kandimalla, et al. Biochim Biophys Acta. ;1863(5):1078-1089. PMC5344773, F4

Brief Illustration of insulin signaling pathway in a) healthy brain and b) AD brain. (Figure concept adapted from “Trends Neurosci. 2016 Jun 17. pii: S0166-2236(16)30037-6. “)
